MNXR203799: reaction in the MetaNetX namespace

Reaction: diphosphate (MNXM11) + AMP (MNXM728294) + L-homocysteine thiolactone (MNXM738607) = L-homocysteine (MNXM123) + ATP (MNXM3)
Mass and charge balanced.
Compounds:
- diphosphate (MNXM11; chebi:33019), HO7P2, charge -3, SMILES [H]OP(=O)([O-])OP(=O)([O-])[O-]
- AMP (MNXM728294; chebi:456215), C10H12N5O7P, charge -2, SMILES NC1=NC=NC2=C1N=CN2[C@@H]1O[C@H](COP(=O)([O-])[O-])[C@@H](O)[C@H]1O
- L-homocysteine thiolactone (MNXM738607; chebi:233452), C4H8NOS, charge 1, SMILES [NH3+][C@H]1CCSC1=O
- L-homocysteine (MNXM123; chebi:58199), C4H9NO2S, charge 0, SMILES [NH3+][C@@H](CCS)C(=O)[O-]
- ATP (MNXM3; chebi:30616), C10H12N5O13P3, charge -4, SMILES NC1=NC=NC2=C1N=CN2[C@@H]1O[C@H](COP(=O)([O-])OP(=O)([O-])OP(=O)([O-])[O-])[C@@H](O)[C@H]1O

The same reaction in each source database:
- MetaCyc RXN-23924: L-homocysteine + ATP => L-homocysteine thiolactone + AMP + diphosphate
- Rhea 83875: L-homocysteine + ATP = L-homocysteine thiolactone + AMP + diphosphate
